Cytosolic iron-sulfur cluster assembly

Organism: Homo sapiens
Source: Reactome R-HSA-2564830; GO: iron-sulfur cluster assembly (GO:0016226)

Part of: Metabolism

Iron-sulfur clusters containing 4 atoms of iron and 4 atoms of sulfur (4Fe-4S clusters) are assembled in the cytosol on a heterotetrameric scaffold composed of NUBP2 and NUBP1 subunits (reviewed in Lill et al. 2012, Rouault et al. 2012, Sharma et al. 2010, Lill and Muhlenhoff 2006). The sources of iron and sulfur are uncertain but the process requires a sulfur-containing compound exported from mitochondria via ABCB7 (ABC7). Newly synthesized 4Fe-4S are transferred to apoproteins such as XPD and POLD1 via the CIA targeting complex, composed of NARFL, CIAO1, FAM96B, and MMS19.
PMID: 22382365, 20522543, 16824008, 22609301

Steps in order:

Step 1. NADPH reduces NDOR1:CIAPIN1
Cytosolic Fe/S protein biogenesis depends on the electron transfer chain from NAD(P)H to the Fe/S protein (CIAPIN1 in humans, DRE2 in yeast) via the flavoprotein NDOR1 (TAH18 in yeast). The precise role of electrons in the assembly process is unclear but in the absence of the electron chain the stable [4Fe-4S] cluster of NUBP1 is not assembled. CIAPIN1 binds two Fe/S clusters of the [2Fe-2S] and the [4Fe-4S] type. The [2Fe-2S] cluster is reduced by NDOR1-NADPH.
Equation: NADPH + NDOR1:CIAPIN1 oxidized -> NDOR1:CIAPIN1 reduced + H+ + NADP+
Location: cytosol
Catalyst: NDOR1:CIAPIN1 oxidized, NADPH-iron-sulfur [2Fe-2S] protein oxidoreductase activity (active unit: NDOR1)
Where:
  NDOR1:CIAPIN1 oxidized = complex of CIAPIN1:4Fe-4S:2Fe-2S oxidized, NDOR1:FAD:FMN
  CIAPIN1:4Fe-4S:2Fe-2S oxidized = complex of 4Fe-4S cluster, (2Fe-2S)(2+), CIAPIN1
  4Fe-4S cluster = tetra-mu3-sulfido-tetrairon
  (2Fe-2S)(2+) = di-mu-sulfido-diiron(2+)
  NDOR1:FAD:FMN = complex of NDOR1, FAD(3-), FMN
  NDOR1:CIAPIN1 reduced = complex of NDOR1:FAD:FMN, CIAPIN1:4Fe-4S:2Fe-2S reduced
  CIAPIN1:4Fe-4S:2Fe-2S reduced = complex of 4Fe-4S cluster, CIAPIN1, (2Fe-2S)(1+)
  (2Fe-2S)(1+) = di-mu-sulfido-diiron(1+)
PMID: 18625724, 20802492
Followed by: step 2

Step 2. 4Fe-4S cluster assembles on NUBP2:NUBP1 scaffold
A [4Fe-4S] cluster is assembled on a scaffold composed of the P-loop NTPases NUBP2 (CFD1 in yeast) and NUBP1 (Nbp35 in yeast) in a nucleotide-dependent fashion (Stehling et al. 2008). The two proteins form a heterotetramer which transiently binds the [4Fe-4S] cluster in a bridged form between two subunits of the complex. The Fe/S cluster is bound to two highly conserved Cys residues in the C-termini of each of these proteins. NUBP1 contains an additional, stably associated [4Fe-4S] cluster at its N-terminus which is essential for function.
Mitochondria play a crucial role in cytosolic and nuclear Fe/S protein biogenesis. They export via a mitochondrial ABC transporter (yeast ATM1, human ABCB7) a still unknown, sulfur-containing compound which is essential for Fe/S cluster assembly in the cytosol. As inferred from the yeast homolog Atm1p, the compound may be a 2Fe-2S cluster complexed with glutathione (Li and Cowan 2015).
The general cytosolic iron donor, the multi-domain monothiol glutaredoxin (human GRX3 or PICOT, yeast Grx3-Grx4) plays a crucial role in cytosolic-nuclear Fe/S protein biogenesis. The precise molecular function of the glutaredoxin is still unclear.
Equation: 2 NUBP1:4Fe-4S + 4 Fe + 4 sulfur atom + 2 NUBP2 -> NUBP2:4Fe-4S:NUBP1
Location: cytosol
Catalyst: NDOR1:CIAPIN1 reduced, molecular adaptor activity
Positive regulators: ABC7 dimer [mitochondrial inner membrane]
Where:
  NUBP1:4Fe-4S = complex of NUBP1, 4Fe-4S cluster
  Fe = iron atom
  NUBP2:4Fe-4S:NUBP1 = complex of 2 NUBP1:4Fe-4S, 4Fe-4S cluster, 2 NUBP2
  ABC7 dimer = complex of 2 ABCB7(23-752)
PMID: 18573874, 25556595
Followed by: step 3

Step 3. CIA Targeting Complex transfers 4Fe-4S cluster to apoproteins
A complex of four proteins termed CIA targeting complex is involved in the delivery of the NUBP1-NUBP2-bound Fe/S cluster to specific target apoproteins. NARFL (IOP1, Nar1 in yeast) is similar in sequence to iron-only hydrogenases and binds two [4Fe-4S] clusters. These cofactors are essential for biogenesis but their molecular function is unknown. The WD40 domain protein CIAO1 (Cia1 in yeast) forms a propeller-like structure which may serve as a docking site for the other members of the CIA targeting complex. The role of FAM96B (YHR122W, CIA2 in yeast) and MMS19 is still unclear, but they show some specificity for the delivery of Fe/S clusters into certain target apoproteins. They directly interact with numerous Fe/S target proteins including many proteins involved in nuclear DNA integrity and maintenance such as DNA polymerases (POLD1), helicases of the DNA repair pathway (XPD or FANCJ) or of telomere maintenance (RTEL1), and primases. Cells with mutated MMS19 are hypersensitive to DNA damage and have elongated telomeres therefore these target proteins are relevant to various cancer-related diseases and aging.
Equation: NUBP2:4Fe-4S:NUBP1 + Apoprotein Lacking 4Fe-4S Cluster -> 2 NUBP1:4Fe-4S + Holoprotein Containing 4Fe-4S Cluster + 2 NUBP2
Location: cytosol
Catalyst: CIA Targeting Complex, iron-sulfur transferase activity
Where:
  Apoprotein Lacking 4Fe-4S Cluster = any of POLD1, ERCC2, BRIP1, RTEL1
  Holoprotein Containing 4Fe-4S Cluster = any of holo-POLD1, holo-XPD, holo-BRIP1 (holo-FANCJ), holo-RTEL1
  holo-POLD1 = complex of 4Fe-4S cluster, POLD1
  holo-XPD = complex of 4Fe-4S cluster, ERCC2
  holo-BRIP1 (holo-FANCJ) = complex of 4Fe-4S cluster, BRIP1
  holo-RTEL1 = complex of RTEL1, 4Fe-4S cluster
  CIA Targeting Complex = complex of MIP18 (CIAO2B), MMS19, NARFL:4Fe-4S, CIAO1
  NARFL:4Fe-4S = complex of NARFL (CIAO3), 2 4Fe-4S cluster
PMID: 22678362, 22678361, 23150669

Participating genes (13): ABCB7, BRIP1, CIAO1, CIAO2B, CIAO3, CIAPIN1, ERCC2, MMS19, NDOR1, NUBP1, NUBP2, POLD1, RTEL1